# Fludrocortisone
KEGG compound C07004

[Properties]
Formula: C21H29FO5
Exact mass: 380.1999
Mol weight: 380.45

[Classification]
Lipids > ST  Sterol lipids > ST02 Steroids > ST0203 C21 steroids (gluco/mineralocorticoids, progestogins) and derivatives

[Comment]
Same as: D07967

[Cross-references]
CAS: 127-31-1
PubChem: 9217
ChEBI: 50885
LIPIDMAPS: LMST02030103
PDB-CCD: ZK5[PDBj]
J-GLOBAL: J10.052H
